Pathway figure: Exosomes intervene in DN progression through the circRNA-miRNA-mRNA network
Paper: Research progress on non-coding RNA regulatory networks and targeted therapy in diabetic nephropathy. Xiaxia Wang, et al. Front Endocrinol (Lausanne). 2025;16(NA). PMC12339344, F7
Text mining of the figure suggests these Homo sapiens genes: MIR422A, SMAD3, MIR520H, DLGAP4, PCNA, ERBB3, MMP2, HMGA2

Caption: Exosomes intervene in DN progression through the circRNA-miRNA-mRNA network. Exosomes circ_0125310, circ_TAOK1 and circ_DLGAP4 up-regulated IGF1R, SMAD3 and expressed ERBB3 through sponge adsorption of miR-422a, miR-520h and miR-143, respectively, where activation of the circ_0125310/miR-422a/IGF1R axis in turn up-regulated its downstream p38 signaling pathway, whereas activation of the circ_DLGAP4/miR-143/ERBB3 axis up-regulated the NF-κB/MMP-2 pathway, both of which promoted fibrosis and GMCs proliferation via the circRNA-miRNA-mRNA network, thereby exacerbating DN progression. In addition, exosomes circ_0008529 and circ_NUP98 up-regulated SMAD2 and HMGA2 through sponge adsorption of miR-185-5p and miR-151-3p, respectively, which promoted cell proliferation, fibrosis, and inflammation and accelerated DN progression
